PRR5-ARHGAP8 (Homo sapiens): relations recorded in Comparative Toxicogenomics Database
Pathway Commons computed the links between genes from records about chemicals. Many just mean that two genes share a chemical or a treatment in the cited papers.

PRR5-ARHGAP8 has its state changed by OGA.
PRR5-ARHGAP8 is affected by Arsenic [PMID 25304211]; aflatoxin B1 [PMID 27153756]; butanal [PMID 26079696]; cadmium atom [PMID 35301059]; clothianidin [PMID 31626844]; copper(II) sulfate [PMID 19549813]; cyclosporin A [PMID 27989131]; enzyme inhibitor [PMID 23301498]; propanal [PMID 26079696]; rotenone [PMID 29955902].